Regulon: UxuR regulon
Species: Vibrio shilonii AK1
Database: RegPrecise 3
Biological process: Glucuronate utilization
Effector: Glucuronate
Regulator family: GntR/Others
Regulator locus tag: VSAK1_20694
Regulog: UxuR - Vibrionales
Regulator type: Transcription factor
Regulation mode: repressor
Size: 12 genes in 3 operons
Method: comparative genomics reconstruction; positions are relative to the first gene's start codon

Regulated operons:
Operon uxuQ-uxuM-VSAK1_20669-uxuB-uxaC-kdgK-eda-VSAK1_20644-ygjV
  Site: GAATTGGTTGACCAATGT at -168 (score 5.3)
  uxuQ (VSAK1_20679): predicted TRAP-type glucuronate transporter, small membrane subunit
  uxuM (VSAK1_20674): predicted TRAP-type glucuronate transporter, large membrane subunit
  VSAK1_20669: hypothetical protein
  uxuB (VSAK1_20664): D-mannonate oxidoreductase (EC 1.1.1.57)
  uxaC (VSAK1_20659): Uronate isomerase (EC 5.3.1.12)
  kdgK (VSAK1_20654): 2-dehydro-3-deoxygluconate kinase (EC 2.7.1.45)
  eda (VSAK1_20649): 2-dehydro-3-deoxyphosphogluconate aldolase (EC 4.1.2.14)
  VSAK1_20644: hypothetical protein
  ygjV (VSAK1_20639): Conserved hypothetical protein
Operon uxuP
  Sites: ACATTGGTCAACCAATTC at -158 (score 5.4); TAATTGGTTAACCGAATT at -66 (score 5.4)
  uxuP (VSAK1_20684): predicted TRAP-type glucuronate transporter, periplasmic subunit
Operon uxuR-uxuA
  Sites: TAATTGGTCAACCAATTG at -77 (score 5.5); CAATTGGTTGACCAATTT at -65 (score 5.8)
  uxuR (VSAK1_20694): Uxu operon transcriptional regulator, GntR family
  uxuA (VSAK1_20699): Mannonate dehydratase (EC 4.2.1.8)
